Reaction: (5Z,9E,14Z)-(8xi,11R,12S)-11,12-Epoxy-8-hydroxyicosa-5,9,14-trienoic acid (MNXM1106147) [side 1] = (5Z,9E,14Z)-(8xi,11R,12S)-11,12-Epoxy-8-hydroxyicosa-5,9,14-trienoic acid (MNXM1106147) [side 2]
Mass and charge balanced. Transport between compartments.
Compounds:
- (5Z,9E,14Z)-(8xi,11R,12S)-11,12-Epoxy-8-hydroxyicosa-5,9,14-trienoic acid (MNXM1106147; keggC:C04849), C20H32O4, charge 0, SMILES CCCCC/C=C\CC1O[C@H]1/C=C/C(O)C/C=C\CCCC(=O)O

The same reaction in each source database:
- BiGG: (5Z,9E,14Z)-(8xi,11R,12S)-11,12-epoxy-8-hydroxyicosa-5,9,14-trienoate [model boundary] = (5Z,9E,14Z)-(8xi,11R,12S)-11,12-epoxy-8-hydroxyicosa-5,9,14-trienoate [extracellular]

Names: (5Z,9E,14Z)-(8xi,11R,12S)-11,12-epoxy-8-hydroxyicosa-5,9,14-trienoate exchange

Source identifiers: BiGG EX_C04849_e
MetaNetX MNXR142852
